Organism: Homo sapiens

Regulation collected from pathway and interaction resources:
AR (Androgen receptor) regulates transcription of [this gene product] [HTRIdb; PMID 20610535]
Binding partners, no direction known: ECH1 [HINT, IntAct; PMID 27499296, 33961781]

Intercellular roles and location: intracellular, transmembrane

Target: ECI2
Identifier: O75521
Protein name: Enoyl-CoA delta isomerase 2